Taurine degradation via aerobic pathway in Rhodobacter capsulatus (strain ATCC BAA-309 / NBRC 16581 / SB1003)

Class: Organosulfur degradation

Sub-pathway: acetyl phosphate and sulfite from taurine
Step 1 of 2: Taurine--pyruvate aminotransferase, gene tpa (RCAP_rcc02240), UniProt D5AKY0, EC 2.6.1.77
  taurine + pyruvate = sulfoacetaldehyde + L-alanine [RHEA:10420]
  Cofactors: pyridoxal 5'-phosphate
  Location: Cytoplasm
  Function: Catalyzes the degradation of taurine into alanine and sulfoacetaldehyde.
  Evidence for the pathway: by similarity
Step 2 of 2: Sulfoacetaldehyde acetyltransferase, gene xsc (RCAP_rcc02238), UniProt D5AKX8, EC 2.3.3.15
  acetyl phosphate + sulfite + H(+) = sulfoacetaldehyde + phosphate [RHEA:24204]
  Cofactors: Mg(2+), thiamine diphosphate
  Location: Cytoplasm
  Evidence for the pathway: by similarity
